Organism: Homo sapiens

Regulation collected from pathway and interaction resources:
PRKCA (Protein kinase C alpha type) acts on [this gene product] [HPRD, PhosphoPoint, PhosphoSite, SIGNOR, iPTMnet; PMID 11517287]
AR (Androgen receptor) regulates transcription of [this gene product] [HTRIdb; PMID 20610535]
FOXP3 (Forkhead box protein P3) regulates transcription of [this gene product] [HTRIdb; PMID 20554955]
Phosphorylation at Ser317 by PRKCA [HPRD, KEA; PMID 11517287]
Phosphorylation at Ser326 by PRKCA [SIGNOR; PMID 11517287]
Binding partners, no direction known: GNB1 [BioGRID, Lit-BM-17; PMID 16368546]

Intercellular roles and location: intracellular

Target: SPAG1
Identifier: Q07617
Protein name: Sperm-associated antigen 1